Organism: Homo sapiens
Source: PhosphoSitePlus regulatory sites

Modified sites with a known effect (4):
- S381 phosphorylation: EPSVPQLsLMDVKCE | function: activity, induced; ubiquitination | process: transcription, induced; signaling pathway regulation | note: inhibit the NF-kB signaling pathway; regulates NF-kB signaling; cleavage of K63-linked tetraubiquitin ( all 4 sites or S381 alone), enhances ZnF4-mediated substrate ubiquitination; cell death inhibited (induces protective effect in A20-null cells);  induces deubiquitination of its substrates | PMID 17709380; 26649818; 31534238; 33154446
- S480 phosphorylation: TTAMKCRsPGCPFTL | domain zf-A20 | function: ubiquitination | note: cleavage of K63-linked tetraubiquitin ( all 4 sites or S381 alone), enhances ZnF4-mediated substrate ubiquitination | PMID 26649818
- S565 phosphorylation: SCHQRSKsDPSRLVR | function: ubiquitination | note: cleavage of K63-linked tetraubiquitin ( all 4 sites or S381 alone), enhances ZnF4-mediated substrate ubiquitination | PMID 26649818
- T625 phosphorylation: PENKGFCtLCFIEYR | function: ubiquitination | note: cleavage of K63-linked tetraubiquitin ( all 4 sites or S381 alone), enhances ZnF4-mediated substrate ubiquitination | PMID 26649818

Protein: TNFAIP3 (TNF alpha induced protein 3)
Protein type: Apoptosis; DEUBIQUITINASE; EC 3.4.19.12; Protease; UBIQUITIN LIGASE; Ubiquitin conjugating system; Ubiquitin ligase
UniProt: P21580
